Organism: Mus musculus
Source: miRTarBase
Content: experimentally tested microRNA to target interactions; genes are those of the organism named

Weak evidence from HITS-CLIP聽, PMID 24038734 (1):
Rab1a

microRNA: hsa-miR-4539
